Steroidogenic factor 1 (gene NR5A1, UniProt Q13285, HMDBP02951, locus 9q33); also called Adrenal 4-binding protein, Fushi tarazu factor homolog 1, Nuclear receptor subfamily 5 group A member 1, SF-1, STF-1, Steroid hormone receptor Ad4BP

Organism: Homo sapiens
Location: Nucleus
General function: Involved in sequence-specific DNA binding transcription factor activity
Specific function: Transcriptional activator. Seems to be essential for sexual differentiation and formation of the primary steroidogenic tissues. Binds to the Ad4 site found in the promoter region of steroidogenic P450 genes such as CYP11A, CYP11B and CYP21B. Also regulates the AMH/Muellerian inhibiting substance gene as well as the AHCH and STAR genes. 5'-YCAAGGYC-3' and 5'-RRAGGTCA-3' are the consensus sequences for the recognition by NR5A1. The SFPQ-NONO- NR5A1 complex binds to the CYP17 promoter and regulates basal and cAMP-dependent transcriptional avtivity. Binds phosphatidylcholine. Binds phospholipids with a phosphatidylinositol (PI) headgroup, in particular PI(3,4)P2 and PI(3,4,5)P3
Domains: Hormone_recep (PF00104), zf-C4 (PF00105)

Associated metabolites:
Cyclic AMP; Potassium; Sodium

Gene Ontology:
Component: organelle; membrane-bounded organelle; intracellular membrane-bounded organelle; nucleus
Function: receptor activity; sequence-specific dna binding; cation binding; ligand-dependent nuclear receptor activity; steroid hormone receptor activity; sequence-specific dna binding transcription factor activity; transition metal ion binding; zinc ion binding; binding; metal ion binding; molecular transducer activity; signal transducer activity; ion binding; dna binding; nucleic acid binding
Process: regulation of transcription, dna-dependent; regulation of transcription; regulation of gene expression; regulation of macromolecule metabolic process; regulation of metabolic process; regulation of biological process; biological regulation

References:
PMID 15489334, PMID 15164053, PMID 17664281, PMID 11897684, PMID 8806624, PMID 10230405, PMID 11479297, PMID 15192080, PMID 15707893, PMID 15897460, PMID 10369247, PMID 11038323, PMID 11932325, PMID 17200175, PMID 17694559, PMID 19246354